MNXR111897: Citalopram:oxygen oxidoreductase (deaminating)

Reaction: 1-[3-(dimethylamino)propyl]-1-(4-fluorophenyl)-1,3-dihydro-2-benzofuran-5-carbonitrile (MNXM146538) + H(+) (MNXM1) + O2 (MNXM735438) + H2O (WATER) = Citalopram aldehyde (MNXM3565) + H2O2 (MNXM732620) + dimethylamine (MNXM796)
Mass and charge balanced.
EC numbers: 1.4.3.4 (monoamine oxidase)

The same reaction in each source database:
- BiGG CITALOR (Citalopram:oxygen oxidoreductase (deaminating)): Hydrogen peroxide + Dimethylamine + Citalopram aldehyde = H2O H2O + O2 O2 + Citalopram
- KEGG R08346 (citalopram:oxygen oxidoreductase(deaminating)(flavin-containing)): Citalopram + Oxygen + H2O <=> Citalopram aldehyde + Dimethylamine + Hydrogen peroxide
- ModelSEED rxn12038 (Citalopram:oxygen oxidoreductase(deaminating)(flavin-containing); R08346): H2O + O2 + Citalopram = H2O2 + (CH3)2NH + Citalopram aldehyde
